# SMK_box_riboswitch regulon

Organism: Lactobacillus salivarius subsp. salivarius UCC118
Source: RegPrecise 3
Regulator type: RNA regulatory element
Size: 1 genes in 1 operons
Method: comparative genomics reconstruction; positions are relative to the first gene's start codon

Regulated operons:
- metK. Element: ATAGTTACAATCCAT... at -84 (score 67.5). Genes: metK (LSL_0441): S-adenosylmethionine synthetase (EC 2.5.1.6).

Biological process: Methionine metabolism
Effector: S-adenosylmethionine
Regulator family: RF01767
Regulog: SMK_box_riboswitch - Lactobacillaceae
